Pathway figure: PD-1/PD-L1 pathway and anti-PD-1/PD-L1 agents combination strategies in breast cancer
Paper: Breast cancer immunology and immunotherapy: targeting the programmed cell death protein-1/programmed cell death protein ligand-1. Jing Zhao, et al. Chin Med J (Engl). 2020 Apr 5;133(7):853-862. PMC7147660, F1
Possible Homo sapiens genes, matched automatically to the figure's text: HMGB1, ADO, IDO1, CDK4, CDK6

Caption: PD-1/PD-L1 pathway and anti-PD-1/PD-L1 agents combination strategies in breast cancer. The binding of PD-L1 to PD-1 attenuates lymphocyte activation and inhibits the immune response. A2AR: Adenosine A2a receptor; ATP: Adenosine triphosphate; CDK4/6: Cyclin-dependent kinase 4/6; CRT: Calreticulin; E2F: Transcription factor E2F; HER2: Human epidermal growth factor receptor 2; HMGB1: Mobility group box protein B1; ICD: Immune cell death; IDO1: Indoleamine 2,3-dioxygenase 1; JAK/STAT: Janus kinase/signal transducer and activator of transcription; Krn: Kynurenine; MHC-Ag: Major histocompatibility complex-antigen; ORR: Overall response rate; PARP: Poly (ADP-ribose) polymerase; PD-1: Programmed cell death-1; PD-L1: Programmed cell death ligand-1; PI3K3K/Akt: Phosphatidylinositol 3-kinase/protein kinase-B; Rb: Retinoblastoma; RAS/MAPK: RAS/mitogen-activated protein kinase; T-DM1: Ado-trastuzumab emtansine; Trp: Tryptophan; TCR: T cell receptor; TMB: Tumor mutation burden.
